cortisone (Homo sapiens): relations recorded in HumanCyc
The pairs below are inferred automatically from reactions and complexes. Any citations are for those, not for the pair itself.

cortisone is produced from 17,21-dihydroxy-5beta-pregnane-3,11,20-trione.
cortisone is used to produce 4,5alpha-dihydrocortisone.